Caption: Mechanistic route of cofactor-independent hyperactivity of the HOT reaction pathway in D-2HG formation
Paper: 2-Hydroxyglutarate in onco-pathway: a metabolic driver of proto-oncogene activation. Masthan Thamim, et al. Front Oncol. 2026 Apr 30;16(NA). PMC13171342, F2
Pathway figure: 2-Hydroxyglutarate in onco-pathway: a metabolic driver of proto-oncogene activation
